Glycerophospholipid metabolism in Francisella tularensis subsp. holarctica (strain LVS)

Class: Membrane lipid metabolism

Member: Glycerol-3-phosphate dehydrogenase [NAD(P)+], gene gpsA (FTL_0372), UniProt Q2A554, EC 1.1.1.94
  dihydroxyacetone phosphate + NADH + H(+) => sn-glycerol 3-phosphate + NAD(+) [RHEA:11092]
  dihydroxyacetone phosphate + NADPH + H(+) => sn-glycerol 3-phosphate + NADP(+) [RHEA:11096]
  Location: Cytoplasm
  Evidence for the pathway: by sequence model
